# 4-hydroxy-3-methylbut-2-en-1-yl diphosphate synthase (flavodoxin) (gene ISPG, UniProt Q5GRK4, HMDBP12239); also called 1-hydroxy-2-methyl-2-(E)-butenyl 4-diphosphate synthase

Organism: Wolbachia endosymbiont strain TRS of Brugia malayi
EC: 1.17.7.3
Specific function: Converts 2C-methyl-D-erythritol 2,4-cyclodiphosphate (ME-2,4cPP) into 1-hydroxy-2-methyl-2-(E)-butenyl 4-diphosphate.
Domains: GcpE (PF04551)

## Pathways
Biosynthesis of secondary metabolites (map01110); isopentenyl diphosphate biosynthesis via DXP pathway; Terpenoid backbone biosynthesis (map00900)

## Associated metabolites
2-C-Methyl-D-erythritol

## Gene Ontology
Biological process: terpenoid biosynthetic process; isopentenyl diphosphate biosynthetic process, methylerythritol 4-phosphate pathway
Molecular function: 4 iron, 4 sulfur cluster binding; iron ion binding; 4-hydroxy-3-methylbut-2-en-1-yl diphosphate synthase activity

## References
PMID 15780005